Biosynthesis of Haereoplantin A, Haereoplantin B, Haereoplantin C, Haereoplantin D and 1 more in  Burkholderia plantarii ATCC 43733

Organism:  Burkholderia plantarii ATCC 43733 (NCBI taxon 41899)
Biosynthetic class: NRPS, Type I (release by hydrolysis)
Locus: CP007212.1, positions 1327800-1353118. Evidence linking the locus to the compound: Knock-out studies [doi:10.1021/acschembio.0c00558]
Annotation: completeness complete, quality high, entry pending.

Compounds
- Haereoplantin A: class Lipopeptide; SMILES C/C=C(/NC(=O)CCCCCCC)C(=O)N/C(=C/C)C(=O)N[C@@H](C(=O)N[C@H](C(=O)NC1=CC=C(C(=O)N[C@H](C(=O)O)[C@@H](C)O)C=C1)C1=CC=C(O)C=C1)[C@@H](O)C(C)C; structure evidence: NMR [doi:10.1021/acschembio.0c00558]; database ids npatlas:NPA032065
- Haereoplantin B: class Lipopeptide; SMILES C/C=C(/NC(=O)CCCCCCCCC)C(=O)N/C(=C/C)C(=O)N[C@@H](C(=O)N[C@H](C(=O)NC1=CC=C(C(=O)N[C@H](C(=O)O)[C@@H](C)O)C=C1)C1=CC=C(O)C=C1)[C@@H](O)C(C)C; structure evidence: NMR [doi:10.1021/acschembio.0c00558]; database ids npatlas:NPA032066
- Haereoplantin C: class Lipopeptide; SMILES C/C=C(/NC(=O)CCCCCCC)C(=O)N/C(=C/C)C(=O)N[C@H](CC(C)C)C(=O)N[C@H](C(=O)NC1=CC=C(C(=O)N[C@H](C(=O)O)[C@@H](C)O)C=C1)C1=CC=C(O)C=C1; structure evidence: NMR [doi:10.1021/acschembio.0c00558]; database ids npatlas:NPA032067
- Haereoplantin D: class Lipopeptide; SMILES C/C=C(/NC(=O)CCCCCCC)C(=O)N/C(=C/C)C(=O)N[C@@H](C(=O)N[C@@H](CC(C)C)C(=O)NC1=CC=C(C(=O)N[C@H](C(=O)O)[C@@H](C)O)C=C1)[C@@H](O)C(C)C; structure evidence: NMR [doi:10.1021/acschembio.0c00558]; database ids npatlas:NPA032068
- Haereoplantin E: class Lipopeptide; SMILES C/C=C(/NC(=O)CCCCCCC)C(=O)N/C(=C/C)C(=O)N[C@@H](C(=O)N[C@H](C(=O)NC1=CC=C(C(N)=O)C=C1)C1=CC=C(O)C=C1)[C@@H](O)C(C)C; structure evidence: NMR [doi:10.1021/acschembio.0c00558]; database ids npatlas:NPA032069

Genes, in cluster order
- hptA (bpln_1g11290, ALK29949.1): glyoxalase family protein
- hptB (bpln_1g11300, ALK29950.1): putative para-aminobenzoic acid synthase. predicted role: biosynthetic, additional
- hptC (bpln_1g11310, ALK29951.1): nonribosomal peptide synthetase. predicted role: biosynthetic; domain order Condensation_Starter - AMP-binding - PCP - Condensation_DCL - AMP-binding - PCP - Condensation_DCL - AMP-binding - PCP - Condensation_Dual - AMP-binding - PCP - Condensation_LCL - AMP-binding - PCP - Thioesterase
- hptD (bpln_1g11320, ALK29952.1): JmjC domain-containing protein
- hptE (bpln_1g11330, ALK29953.1): tetracycline resistance protein. predicted role: transport
- hptF (bpln_1g11340, ALK29954.1): spermidine/putrescine transport system permease. predicted role: transport
- hptG (bpln_1g11350, ALK29955.1): spermidine/putrescine ABC transporter permease. predicted role: transport
- hptH (bpln_1g11360, ALK29956.1): extracellular solute-binding protein family 1

References: doi:10.1021/acschembio.0c00558